HSPB7: innate immunity interactions
Curated in InnateDB. Organism: Homo sapiens.

- APP physically associates with HSPB7 (physical association). protein array, PMID 21832049